Reaction: 3 NADH + 2 H(+) + 4,4-dimethyl-5alpha-cholest-8-en-3beta-ol + 3 O2 = 4beta-carboxy-4alpha-methyl-5alpha-cholesta-8-en-3beta-ol + 3 NAD(+) + 4 H2O
Mass and charge balanced.

The same reaction in each source database:
- MetaCyc: 4,4-dimethyl-5alpha-cholesta-8-en-3beta-ol + 3 dioxygen + 3 NADH + 2 H+ => 4beta-carboxy-4alpha-methyl-5alpha-cholesta-8-en-3beta-ol + 3 NAD+ + 4 H2O

Names: 4beta-methylsterol monooxygenase
EC numbers: 1.14.13.246 (4beta-methylsterol monooxygenase)
Source identifiers: MetaCyc RXN-20123
MetaNetX MNXR164601
